Active breakpoint cluster region-related protein (gene ABR, UniProt Q12979, HMDBP08298, locus 17p13.3)

Organism: Homo sapiens
General function: Involved in Rho guanyl-nucleotide exchange factor activity
Specific function: GTPase-activating protein for RAC and CDC42. Promotes the exchange of RAC or CDC42-bound GDP by GTP, thereby activating them
Domains: C2 (PF00168), PH (PF00169), RhoGAP (PF00620), RhoGEF (PF00621)

Associated metabolites
Guanosine triphosphate

Gene Ontology
Component: cell part; intracellular
Function: guanyl-nucleotide exchange factor activity; gtpase regulator activity; nucleoside-triphosphatase regulator activity; enzyme regulator activity; small gtpase regulator activity; ras guanyl-nucleotide exchange factor activity; rho guanyl-nucleotide exchange factor activity
Process: regulation of cell communication; regulation of signal transduction; regulation of small gtpase mediated signal transduction; signaling pathway; signaling; intracellular signaling pathway; regulation of ras protein signal transduction; regulation of rho protein signal transduction; signal transduction; regulation of cellular process; regulation of biological process; biological regulation

References
PMID 8262969, PMID 8349582, PMID 2587217